Curated chemical-gene interactions, Comparative Toxicogenomics Database
Organism: Mus musculus

The compound results in increased expression of mRNA:
- Alas2, Hbb (PMID 21296123)
- Ahr (PMID 33723743)
- Cyp1a1 (PMID 22486318)
- Hexim1 (PMID 16222702)
- Rxra (PMID 9751115)

The compound results in increased expression of protein:
- Ahr, Cyp1a1, Cyp1b1 (PMID 33723743)
- Hexim1 (PMID 16222702)
- Rxra (PMID 9751115)

The compound results in decreased expression of mRNA:
- Ahr (PMID 22486318)
- Cdc25b (PMID 21296123)
- Tert (PMID 16180984)

The compound results in increased cleavage of protein:
- Casp3, Dffa, Parp1 (PMID 22535522)

The compound results in increased activity of protein:
- Mat1a, Mat2a (PMID 8373829)
- Cyp2e1 (PMID 17177172)

The compound results in increased phosphorylation of protein:
- Eif4ebp1, Rps6 (PMID 36708981)
- Myl2 (PMID 33723743)

The compound affects the localization of protein:
- Aifm1, Endog (PMID 22535522)

The compound results in decreased expression of protein:
- Pomc (PMID 15680486)
- Rxrg (PMID 9751115)

The compound results in increased secretion of protein:
- Mpo (PMID 21633126)

Interactions in context:
- AHR protein affects the reaction [the compound results in increased phosphorylation of MYL2 protein] (PMID 33723743)
- the compound promotes the reaction [AHR protein binds to AHR promoter] (PMID 33723743, 33723743)
- the compound promotes the reaction [ARNT protein binds to AHR promoter] (PMID 33723743)
- the compound promotes the reaction [JDP2 protein binds to AHR promoter] (PMID 33723743)
- the compound promotes the reaction [NFE2L2 protein binds to AHR promoter] (PMID 33723743)
- JDP2 protein affects the reaction [the compound promotes the reaction [AHR protein binds to AHR promoter]] (PMID 33723743, 33723743)
- JDP2 protein affects the reaction [the compound promotes the reaction [ARNT protein binds to AHR promoter]] (PMID 33723743)
- JDP2 protein affects the reaction [the compound promotes the reaction [JDP2 protein binds to AHR promoter]] (PMID 33723743)
- JDP2 protein affects the reaction [the compound promotes the reaction [NFE2L2 protein binds to AHR promoter]] (PMID 33723743)
- JDP2 protein affects the reaction [the compound results in increased expression of AHR mRNA] (PMID 33723743)
- JDP2 protein affects the reaction [the compound results in increased expression of AHR protein] (PMID 33723743)
- the compound inhibits the reaction [Acetaminophen affects the localization of AIFM1 protein] (PMID 20423716)
- JDP2 protein affects the reaction [the compound results in increased expression of CYP1A1 protein] (PMID 33723743)
- NR1I3 gene mutant form inhibits the reaction [[Phenobarbital co-treated with the compound] results in increased expression of CYP2B10 protein] (PMID 20371638)
- [Phenobarbital co-treated with the compound] results in increased expression of CYP2B10 protein (PMID 20371638)
- NR1I3 gene mutant form inhibits the reaction [[Phenobarbital co-treated with the compound] results in increased expression of CYP2C55 mRNA] (PMID 20371638)
- NR1I3 gene mutant form inhibits the reaction [[Phenobarbital co-treated with the compound] results in increased expression of CYP2C55 protein] (PMID 20371638)
- [Phenobarbital co-treated with the compound] results in increased expression of CYP2C55 mRNA (PMID 20371638)
- [Phenobarbital co-treated with the compound] results in increased expression of CYP2C55 protein (PMID 20371638)
- [Mechlorethamine co-treated with the compound] results in increased phosphorylation of EIF4EBP1 protein (PMID 36708981)
- Mechlorethamine inhibits the reaction [the compound results in increased phosphorylation of EIF4EBP1 protein] (PMID 36708981)
- the compound inhibits the reaction [[POR protein results in increased metabolism of Diquat] which results in increased abundance of Hydroxyl Radical] (PMID 21215309)
- [the compound co-treated with Mechlorethamine] results in increased phosphorylation of RPS6 protein (PMID 36708981)
- Mechlorethamine inhibits the reaction [the compound results in increased phosphorylation of RPS6 protein] (PMID 36708981)
- RXRA protein affects the susceptibility to the compound (PMID 9751115)
- the compound inhibits the reaction [Carbon Tetrachloride results in increased activity of SORD protein] (PMID 17177172)
- the compound inhibits the reaction [lipopolysaccharide, Escherichia coli O111 B4 results in increased secretion of TNF protein] (PMID 22319556)
- the compound inhibits the reaction [Poly I-C results in increased secretion of TNF protein] (PMID 22319556)
- Ethanol promotes the reaction [Hydroxamic Acids analog promotes the reaction [the compound inhibits the reaction [Poly I-C results in increased secretion of TNF protein]]] (PMID 22319556)
- Hydroxamic Acids analog promotes the reaction [the compound inhibits the reaction [lipopolysaccharide, Escherichia coli O111 B4 results in increased secretion of TNF protein]] (PMID 22319556)
- Hydroxamic Acids analog promotes the reaction [the compound inhibits the reaction [Poly I-C results in increased secretion of TNF protein]] (PMID 22319556)

Effects on cell and tissue processes:
- [[EGF protein co-treated with Oncostatin M co-treated with Dexamethasone co-treated with Niacinamide co-treated with Ascorbic Acid] affects the reaction [[HGF protein co-treated with the compound co-treated with Butyric Acid] results in increased hepatocyte differentiation]] affects the reaction [Arsanilic Acid affects alkaline phosphatase activity], in Embryonic Stem Cells (PMID 23108452)
- [[EGF protein co-treated with Oncostatin M co-treated with Dexamethasone co-treated with Niacinamide co-treated with Ascorbic Acid] affects the reaction [[HGF protein co-treated with the compound co-treated with Butyric Acid] results in increased hepatocyte differentiation]] affects the reaction [Carbon Tetrachloride affects alkaline phosphatase activity], in Embryonic Stem Cells (PMID 23108452)
- [[EGF protein co-treated with Oncostatin M co-treated with Dexamethasone co-treated with Niacinamide co-treated with Ascorbic Acid] affects the reaction [[HGF protein co-treated with the compound co-treated with Butyric Acid] results in increased hepatocyte differentiation]] affects the reaction [Fluorouracil affects alkaline phosphatase activity], in Embryonic Stem Cells (PMID 23108452)
- AHR protein affects the reaction [the compound results in increased apoptotic process], in Embryo, Mammalian, Fibroblasts, Cells, Cultured (PMID 33723743)
- ARNT protein affects the reaction [the compound results in increased apoptotic process], in Embryo, Mammalian, Fibroblasts, Cells, Cultured (PMID 33723743)
- the compound results in increased apoptotic process, in Embryo, Mammalian, Fibroblasts, Cells, Cultured (PMID 33723743)
- the compound results in increased apoptotic process, in NIH 3T3 Cells (PMID 33723743)
- JDP2 protein affects the reaction [the compound results in increased apoptotic process], in Embryo, Mammalian, Fibroblasts, Cells, Cultured (PMID 33723743)
- NFE2L2 protein affects the reaction [the compound results in increased apoptotic process], in Embryo, Mammalian, Fibroblasts, Cells, Cultured (PMID 33723743)
- Amiloride inhibits the reaction [the compound results in increased cell differentiation], in Erythrocytes, Abnormal, Tumor Cells, Cultured (PMID 6934526, 7054181)
- Calcimycin inhibits the reaction [Amiloride inhibits the reaction [the compound results in increased cell differentiation]], in Erythrocytes, Abnormal, Tumor Cells, Cultured (PMID 6934526)
- the compound results in increased cell differentiation, in Erythrocytes, Abnormal, Tumor Cells, Cultured (PMID 3422134, 6934526, 7054181)
- Egtazic Acid inhibits the reaction [the compound results in increased cell differentiation], in Erythrocytes, Abnormal, Tumor Cells, Cultured (PMID 6934526)
- Monensin inhibits the reaction [Amiloride inhibits the reaction [the compound results in increased cell differentiation]], in Erythrocytes, Abnormal, Tumor Cells, Cultured (PMID 7054181)
- [Ouabain co-treated with Monensin] promotes the reaction [the compound results in increased cell differentiation], in Erythrocytes, Abnormal, Tumor Cells, Cultured (PMID 7054181)
- phenylamil inhibits the reaction [the compound results in increased cell differentiation], in Erythrocytes, Abnormal, Tumor Cells, Cultured (PMID 3422134)
- the compound results in decreased cellular metabolic process, in Embryo, Mammalian, Fibroblasts, Cells, Cultured (PMID 33723743)
- Arsanilic Acid inhibits the reaction [[[HGF protein co-treated with the compound co-treated with Butyric Acid] results in increased hepatocyte differentiation] which results in increased expression of GATA4 protein], in Embryonic Stem Cells (PMID 23108452)
- Arsanilic Acid inhibits the reaction [[[HGF protein co-treated with the compound co-treated with Butyric Acid] results in increased hepatocyte differentiation] which results in increased expression of KRT18 protein], in Embryonic Stem Cells (PMID 23108452)
- Carbon Tetrachloride inhibits the reaction [[[EGF protein co-treated with Oncostatin M co-treated with Dexamethasone co-treated with Niacinamide co-treated with Ascorbic Acid] affects the reaction [[HGF protein co-treated with the compound co-treated with Butyric Acid] results in increased hepatocyte differentiation]] which results in increased expression of GATA4 protein], in Embryonic Stem Cells (PMID 23108452)
- Carbon Tetrachloride inhibits the reaction [[[EGF protein co-treated with Oncostatin M co-treated with Dexamethasone co-treated with Niacinamide co-treated with Ascorbic Acid] affects the reaction [[HGF protein co-treated with the compound co-treated with Butyric Acid] results in increased hepatocyte differentiation]] which results in increased expression of KRT18 protein], in Embryonic Stem Cells (PMID 23108452)
- Carbon Tetrachloride inhibits the reaction [[[HGF protein co-treated with the compound co-treated with Butyric Acid] results in increased hepatocyte differentiation] which results in increased expression of KRT18 protein], in Embryonic Stem Cells (PMID 23108452)
- [EGF protein co-treated with Oncostatin M co-treated with Dexamethasone co-treated with Niacinamide co-treated with Ascorbic Acid] affects the reaction [[HGF protein co-treated with the compound co-treated with Butyric Acid] results in increased hepatocyte differentiation], in Embryonic Stem Cells (PMID 23108452)
- [[EGF protein co-treated with Oncostatin M co-treated with Dexamethasone co-treated with Niacinamide co-treated with Ascorbic Acid] affects the reaction [[HGF protein co-treated with the compound co-treated with Butyric Acid] results in increased hepatocyte differentiation]] affects the reaction [Arsanilic Acid affects lactate dehydrogenase activity], in Embryonic Stem Cells (PMID 23108452)
- [[EGF protein co-treated with Oncostatin M co-treated with Dexamethasone co-treated with Niacinamide co-treated with Ascorbic Acid] affects the reaction [[HGF protein co-treated with the compound co-treated with Butyric Acid] results in increased hepatocyte differentiation]] affects the reaction [Arsanilic Acid affects L-aspartate:2-oxoglutarate aminotransferase activity], in Embryonic Stem Cells (PMID 23108452)
- [[EGF protein co-treated with Oncostatin M co-treated with Dexamethasone co-treated with Niacinamide co-treated with Ascorbic Acid] affects the reaction [[HGF protein co-treated with the compound co-treated with Butyric Acid] results in increased hepatocyte differentiation]] affects the reaction [Carbon Tetrachloride affects lactate dehydrogenase activity], in Embryonic Stem Cells (PMID 23108452)
- [[EGF protein co-treated with Oncostatin M co-treated with Dexamethasone co-treated with Niacinamide co-treated with Ascorbic Acid] affects the reaction [[HGF protein co-treated with the compound co-treated with Butyric Acid] results in increased hepatocyte differentiation]] affects the reaction [Carbon Tetrachloride affects L-aspartate:2-oxoglutarate aminotransferase activity], in Embryonic Stem Cells (PMID 23108452)
- [[EGF protein co-treated with Oncostatin M co-treated with Dexamethasone co-treated with Niacinamide co-treated with Ascorbic Acid] affects the reaction [[HGF protein co-treated with the compound co-treated with Butyric Acid] results in increased hepatocyte differentiation]] affects the reaction [Fluorouracil affects L-aspartate:2-oxoglutarate aminotransferase activity], in Embryonic Stem Cells (PMID 23108452)
- [[EGF protein co-treated with Oncostatin M co-treated with Dexamethasone co-treated with Niacinamide co-treated with Ascorbic Acid] affects the reaction [[HGF protein co-treated with the compound co-treated with Butyric Acid] results in increased hepatocyte differentiation]] which results in increased expression of GATA4 protein, in Embryonic Stem Cells (PMID 23108452)
- [[EGF protein co-treated with Oncostatin M co-treated with Dexamethasone co-treated with Niacinamide co-treated with Ascorbic Acid] affects the reaction [[HGF protein co-treated with the compound co-treated with Butyric Acid] results in increased hepatocyte differentiation]] which results in increased expression of KRT18 protein, in Embryonic Stem Cells (PMID 23108452)
- [[EGF protein co-treated with Oncostatin M co-treated with Dexamethasone co-treated with Niacinamide co-treated with Ascorbic Acid] affects the reaction [[HGF protein co-treated with the compound co-treated with Butyric Acid] results in increased hepatocyte differentiation]] which results in increased secretion of ALB protein, in Embryonic Stem Cells (PMID 23108452)
- Fluorouracil inhibits the reaction [[[EGF protein co-treated with Oncostatin M co-treated with Dexamethasone co-treated with Niacinamide co-treated with Ascorbic Acid] affects the reaction [[HGF protein co-treated with the compound co-treated with Butyric Acid] results in increased hepatocyte differentiation]] which results in increased expression of GATA4 protein], in Embryonic Stem Cells (PMID 23108452)
- Fluorouracil inhibits the reaction [[[EGF protein co-treated with Oncostatin M co-treated with Dexamethasone co-treated with Niacinamide co-treated with Ascorbic Acid] affects the reaction [[HGF protein co-treated with the compound co-treated with Butyric Acid] results in increased hepatocyte differentiation]] which results in increased expression of KRT18 protein], in Embryonic Stem Cells (PMID 23108452)
- [HGF protein co-treated with the compound co-treated with Butyric Acid] results in increased hepatocyte differentiation, in Embryonic Stem Cells (PMID 23108452)
- [[HGF protein co-treated with the compound co-treated with Butyric Acid] results in increased hepatocyte differentiation] which results in increased abundance of Glycogen, in Embryonic Stem Cells (PMID 23108452)
- [[HGF protein co-treated with the compound co-treated with Butyric Acid] results in increased hepatocyte differentiation] which results in increased expression of GATA4 protein, in Embryonic Stem Cells (PMID 23108452)
- [[HGF protein co-treated with the compound co-treated with Butyric Acid] results in increased hepatocyte differentiation] which results in increased expression of KRT18 protein, in Embryonic Stem Cells (PMID 23108452)
- the compound results in increased lipid biosynthetic process, in Exocrine Glands, Cells, Cultured (PMID 6162901)
- the compound results in increased necrotic cell death, in Embryo, Mammalian, Fibroblasts, Cells, Cultured (PMID 33723743)
- the compound results in decreased positive regulation of cell population proliferation, in 3T3-L1 Cells (PMID 28285642)
- AHR protein affects the reaction [[the compound affects reactive oxygen species metabolic process] which results in increased abundance of Reactive Oxygen Species], in Embryo, Mammalian, Fibroblasts, Cells, Cultured (PMID 33723743)
- ARNT protein affects the reaction [[the compound affects reactive oxygen species metabolic process] which results in increased abundance of Reactive Oxygen Species], in Embryo, Mammalian, Fibroblasts, Cells, Cultured (PMID 33723743)
- the compound affects reactive oxygen species metabolic process, in Embryo, Mammalian, Fibroblasts, Cells, Cultured (PMID 33723743)
- [the compound affects reactive oxygen species metabolic process] which results in increased abundance of Reactive Oxygen Species, in Embryo, Mammalian, Fibroblasts, Cells, Cultured (PMID 33723743)
- JDP2 protein affects the reaction [[the compound affects reactive oxygen species metabolic process] which results in increased abundance of Reactive Oxygen Species], in Embryo, Mammalian, Fibroblasts, Cells, Cultured (PMID 33723743)
- NFE2L2 protein affects the reaction [[the compound affects reactive oxygen species metabolic process] which results in increased abundance of Reactive Oxygen Species], in Embryo, Mammalian, Fibroblasts, Cells, Cultured (PMID 33723743)

Compound: Dimethyl Sulfoxide (MeSH D004121)
